EC 1.1.1.181: cholest-5-ene-3beta,7alpha-diol 3beta-dehydrogenase

Other names: 3beta-hydroxy-Delta(5)-C27-steroid oxidoreductase
Class: Oxidoreductases (EC 1.-.-.-) > Acting on the CH-OH group of donors (EC 1.1.-.-) > With NAD(+) or NADP(+) as acceptor (EC 1.1.1.-)
Reaction catalysed:
- 7alpha-hydroxycholesterol + NAD(+) = 7alpha-hydroxycholest-4-en-3-one + NADH + H(+)
Rhea reactions: 7alpha-hydroxycholesterol + NAD(+) = 7alpha-hydroxycholest-4-en-3-one + NADH + H(+) (RHEA:11896)
Comments:
- Highly specific for 3beta-hydroxy-C27-steroids with Delta(5)-double bond.
Pathways recorded on its proteins:
- Lipid metabolism; steroid biosynthesis (3)

Swiss-Prot proteins (3 in 3 organisms):
- Homo sapiens (Human): HSD3B7 (Q9H2F3)
- Mus musculus (Mouse): Hsd3b7 (Q9EQC1)
- Rattus norvegicus (Rat): Hsd3b7 (O35048)
